Relations of Homo sapiens MYL2 in PhosphoSitePlus, through Pathway Commons

MYL2 has its phosphorylation controlled by MYLK [PMID 19764811, 22120626, 25412762]; PKM [PMID 19764811, 20833797, 22673903, 25412762]; ROCK2 [PMID 8662509, 8702756, 11307824, 14528298, 19625450, 19764811 and 2 more].